Membrane Transport Modulators
Homo sapiens, Comparative Toxicogenomics Database, MeSH D049990

Membrane Transport Modulators results in decreased activity of protein:
- TRPV1, TRPV3 (PMID 29658714)

Effects on cell and tissue processes:
- [Membrane Transport Modulators results in decreased activity of TRPV3 protein] inhibits the reaction [Smoke results in increased positive regulation of cell death], in Bronchi, Epithelial Cells, Cell Line (PMID 29658714)
